Colicin V production protein (cvpA, b2313, UniProt P08550)

Organism: Escherichia coli K-12 MG1655
General function: toxin biosynthetic process
Specific function: Required for colicin V production from plasmid IncFI ColV3-K30.

Gene Ontology:
Function: integral component of membrane; plasma membrane; toxin biosynthetic process